Pathway figure: The podocyte and the glomerular filtration barrier (GFB)
Paper: The Genetics of Nephrotic Syndrome. Michelle N. Rheault, et al. J Pediatr Genet. 2016 Mar;5(1):15-24. PMC4918703, F1
Text mining of the figure suggests these Homo sapiens genes: MYO1E, ARHGAP24, MYH9, ARHGDIA, INE2, TRPC6, INF2, GRB2, ACTN4, CD2AP, ITGA3

Caption: Schematic of the podocyte and the glomerular filtration barrier (GFB). The GFB is composed of the podocytes, the glomerular basement membrane (GBM), and the fenestrated endothelial cells. The podocyte has a unique actin cytoskeleton made up of F-actin and nonmuscle myosin such as nonmuscle myosin heavy chain 9 (MYH9) and myosin 1E (MYO1E). Its other structural components include actin-binding proteins such as synaptopodin and α-actinin 4 (ACTN4) and actin polymerization regulatory protein inverted formin 2 (INF2). Wilms tumor 1 gene is a nuclear transcription factor important in podocyte gene development. The cell–cell junction of the podocyte (the slit diaphragm) is formed by nephrin, podocin, CD2-associated protein, and NEPH1. Podocin is associated with lipid rafts, a signaling domain of the slit diaphragm. It recruits nephrin and NEPH1 to form a signaling complex with other molecules such as transient receptor potential cation channel 6 (TRPC6), growth factor receptor–bound protein 2, and phospholipase C epsilon-1 (PLCE1) at the slit diaphragm. The apical membrane of the podocyte is formed by negatively charged molecules such as podocalyxin, podoplanin, podoendin, and glomerular epithelial protein-1. RhoA-activated Rac1 GTPase-activating protein (ARHGAP24) and its regulator RhoGDIα (ARHGDIA) are critical for maintaining podocyte cell shape and membrane dynamics. COQ6 and other regulators of the coenzyme Q10 biosynthesis pathway are important in podocyte energy regulation. The basal part of the podocyte contains α3β1 integrin and α- and β-dystroglycans that anchor the podocyte to the GBM. Talin, paxillin, and vinculin (TPV) interact with different laminins in the GBM, especially laminin β2. Mutations in many of the aforementioned proteins have been associated with nephrotic syndrome.
